Organism: Bacillus subtilis 168
Source: SubtiWiki

Genes in order:
1. deoD (BSU_19630): purine nucleoside phosphorylase
2. ldcB (BSU_19620): LD-carboxypeptidase

Operon: deoD to ldcB operon
